SDL1 (SGD:S000001429)
Organism: Saccharomyces cerevisiae S288C
Type: Gene Ontology causal activity model

Annotated activities:
- SDL1 has L-serine ammonia-lyase activity [sequence similarity: PMID 2194168]
- SDL1 acts in L-serine metabolic process [sequence similarity: PMID 2194168]
Other statements:
- SDL1 has no recorded location [no data found: GO_REF:0000015]